Reaction: salicylaldehyde = benzaldehyde
Not balanced or not checked.
Compounds:
- salicylaldehyde (MNXM1593; chebi:16008), C7H6O2, charge 0, SMILES O=CC1=CC=CC=C1O
- benzaldehyde (MNXM371; chebi:17169), C7H6O, charge 0, SMILES O=CC1=CC=CC=C1

The same reaction in each source database:
- MetaCyc: benzaldehyde => salicylaldehyde
- ModelSEED: Benzaldehyde = Salicylaldehyde

Names: RXN-12261.c

Source identifiers: MetaCyc RXN-12261, ModelSEED rxn22721
MetaNetX MNXR117450
